Organism: Escherichia coli K-12 MG1655
Source: RegulonDB 14.5
Location: 517425-518279, reverse strand
Promoter sequences: the transcription start is the capital letter

Genes in order:
1. cnoX (b0492): chaperedoxin

Transcription units:
- cnoX, from promoter ybbNp1 (sigma32), start -211 from cnoX, sequence caaccagacgcaaagtgataaaccagtcgaaaatcccggcatcgccgcccgctttacgttGggaccggaagcggtggtgga. Unrated evidence.

Operon: ybbN
